pancreatic secretory granule membrane major glycoprotein GP2
KEGG ortholog K19899
Symbol: GP2

Functional classification:
- KEGG Orthology (KO) > Brite Hierarchies > Protein families: signaling and cellular processes > Glycosylphosphatidylinositol (GPI)-anchored proteins
- Glycosylphosphatidylinositol (GPI)-anchored proteins > Others

Genes in model organisms:
- Homo sapiens (human): GP2
- Mus musculus (house mouse): Gp2
- Rattus norvegicus (rat): Gp2

References:
- Freedman SD et al. GP2, the homologue to the renal cast protein uromodulin, is a major component of intraductal plugs in chronic pancreatitis. J Clin Invest 92:83-90 (1993) PMID:8326020
- Fukuoka S. Analysis of ZAPs, zymogen granule membrane associated proteins, in the regulated exocytosis of the pancreas. Biosci Biotechnol Biochem 58:1282-5 (1994) PMID:7765250
